Organism: Homo sapiens
Source: miRTarBase
Content: experimentally tested microRNA to target interactions; genes are those of the organism named

Weak evidence from HITS-CLIP, PMID 19536157 (3):
ADAM22, LYRM7, PILRB

Weak evidence from HITS-CLIP, PMID 23313552 (19):
- ABHD18 (abhydrolase domain containing 18)
- AKAP6 (A-kinase anchoring protein 6)
- CCDC90B (coiled-coil domain containing 90B)
- CORO7 (coronin 7)
- CYP27C1 (cytochrome P450 family 27 subfamily C member 1)
- DIPK2B (divergent protein kinase domain 2B)
- FLYWCH2 (FLYWCH family member 2)
- HEATR5A (HEAT repeat containing 5A)
- IYD (iodotyrosine deiodinase)
- LARS1 (leucyl-tRNA synthetase 1)
- MAP4K2 (mitogen-activated protein kinase kinase kinase kinase 2)
- ORMDL2 (ORMDL sphingolipid biosynthesis regulator 2)
- REL (REL proto-oncogene, NF-kB subunit)
- SUSD1 (sushi domain containing 1)
- TRAT1 (T cell receptor associated transmembrane adaptor 1)
- TRPM7 (transient receptor potential cation channel subfamily M member 7)
- TYRO3 (TYRO3 protein tyrosine kinase)
- VMA12 (vacuolar ATPase assembly factor VMA12)
- ZNF70 (zinc finger protein 70)

Weak evidence from HITS-CLIP, PMID 23706177 (1):
TRMT9B

Weak evidence from HITS-CLIP, PMID 23824327 (75):
- SMCR8 (SMCR8-C9orf72 complex subunit)
- ZNF274 (zinc finger protein 274)
- FGFR1OP2 (FGFR1 oncogene partner 2)
- GAN (gigaxonin)
- YME1L1 (YME1 like 1 ATPase)
- PARP2 (poly(ADP-ribose) polymerase 2)
- HARBI1 (harbinger transposase derived 1)
- MMAB (metabolism of cobalamin associated B)
- ZNF573 (zinc finger protein 573)
- C8orf44-SGK3 (C8orf44-SGK3 readthrough)
- SGK3 (serum/glucocorticoid regulated kinase family member 3)
- UQCRB (ubiquinol-cytochrome c reductase binding protein)
- BACE2 (beta-secretase 2)
- TTPAL (alpha tocopherol transfer protein like)
- GNE (glucosamine (UDP-N-acetyl)-2-epimerase/N-acetylmannosamine kinase)
- SEPTIN7 (septin 7)
- MCU (mitochondrial calcium uniporter)
- DENND6A (DENN domain containing 6A)
- FPR1 (formyl peptide receptor 1)
- EIF4E (eukaryotic translation initiation factor 4E)
- MAFK (MAF bZIP transcription factor K)
- YIPF4 (Yip1 domain family member 4)
- C1orf56 (chromosome 1 open reading frame 56)
- C22orf39 (chromosome 22 open reading frame 39)
- PALM2AKAP2 (PALM2 and AKAP2 fusion)
- CYCS (cytochrome c, somatic)
- TIMM10 (translocase of inner mitochondrial membrane 10)
- POLR3A (RNA polymerase III subunit A)
- CYP2W1 (cytochrome P450 family 2 subfamily W member 1)
- WDPCP (WD repeat containing planar cell polarity effector)
- C2orf68 (chromosome 2 open reading frame 68)
- GPR156 (G protein-coupled receptor 156)
- ZKSCAN1 (zinc finger with KRAB and SCAN domains 1)
- LRPAP1 (LDL receptor related protein associated protein 1)
- GDE1 (glycerophosphodiester phosphodiesterase 1)
- RSBN1L (round spermatid basic protein 1 like)
- CLEC2D (C-type lectin domain family 2 member D)
- MICA (MHC class I polypeptide-related sequence A)
- TIMM8B (translocase of inner mitochondrial membrane 8 homolog B)
- DYRK1A (dual specificity tyrosine phosphorylation regulated kinase 1A)
- GMEB1 (glucocorticoid modulatory element binding protein 1)
- IFNAR1 (interferon alpha and beta receptor subunit 1)
- RBMXL1 (RBMX like 1)
- KIAA0586 (KIAA0586)
- NEK8 (NIMA related kinase 8)
- UTP6 (UTP6 small subunit processome component)
- ATXN3 (ataxin 3)
- UEVLD (UEV and lactate/malate dehyrogenase domains)
- LINC02902 (long independently transcribed non-coding RNA 2902)
- PURB (purine rich element binding protein B)
- NUBPL (NUBP iron-sulfur cluster assembly factor, mitochondrial)
- TIAL1 (TIA1 cytotoxic granule associated RNA binding protein like 1)
- RAB43 (RAB43, member RAS oncogene family)
- SHE (Src homology 2 domain containing E)
- HYCC2 (hyccin PI4KA lipid kinase complex subunit 2)
- MSRB3 (methionine sulfoxide reductase B3)
- CWF19L1 (CWF19 like cell cycle control factor 1)
- ICA1L (islet cell autoantigen 1 like)
- HSPA6 (heat shock protein family A (Hsp70) member 6)
- ATP1A2 (ATPase Na+/K+ transporting subunit alpha 2)
- GTF2H3 (general transcription factor IIH subunit 3)
- KLHL27 (kelch like family member 27)
- LZIC (leucine zipper and CTNNBIP1 domain containing)
- KIF1B (kinesin family member 1B)
- MIOX (myo-inositol oxygenase)
- ABRACL (ABRA C-terminal like)
- SPPL3 (signal peptide peptidase like 3)
- PLIN3 (perilipin 3)
- MYO6 (myosin VI)
- ZNF101 (zinc finger protein 101)
- POLR1A (RNA polymerase I subunit A)
- COX19 (cytochrome c oxidase assembly factor COX19)
- ZNF677 (zinc finger protein 677)
- BCL2L15 (BCL2 like 15)
- ZNF813 (zinc finger protein 813)

Weak evidence from HITS-CLIP, PMID 27418678 (3):
SSTR2, SP110, ATAD3C

Weak evidence from PAR-CLIP, HITS-CLIP, PMID 21572407 (1):
DBN1

Weak evidence from PAR-CLIP, PMID 20371350 (8):
- AP3S2 (adaptor related protein complex 3 subunit sigma 2)
- ARPIN-AP3S2 (ARPIN-AP3S2 readthrough)
- BTF3L4 (basic transcription factor 3 like 4)
- CELF1 (CUGBP Elav-like family member 1)
- KIAA0408 (KIAA0408)
- PMAIP1 (phorbol-12-myristate-13-acetate-induced protein 1)
- POTEG (POTE ankyrin domain family member G)
- POTEM (POTE ankyrin domain family member M)

Weak evidence from PAR-CLIP, PMID 21572407 (6):
CGAS, CLPP, DAD1, DNAJC10, GNAT1, IRF2BP2

Weak evidence from PAR-CLIP, PMID 22012620 (13):
CPEB2 BIRC5 SRARP ZNF621 ACOT9 TM4SF5 MPO TADA2A ACBD7 DCAF12L2 PDIK1L GPR82 BMPR2

Weak evidence from PAR-CLIP, PMID 22100165 (2):
BICC1, NBPF8

Weak evidence from PAR-CLIP, PMID 22291592 (2):
SH3BGRL, TRIM56

Weak evidence from PAR-CLIP, PMID 23446348 (38):
- AGTPBP1 (ATP/GTP binding carboxypeptidase 1)
- ALG1 (ALG1 chitobiosyldiphosphodolichol beta-mannosyltransferase)
- ATP8B1 (ATPase phospholipid transporting 8B1)
- CERT1 (ceramide transporter 1)
- CHAF1B (chromatin assembly factor 1 subunit B)
- COQ10B (coenzyme Q10B)
- CSNK1E (casein kinase 1 epsilon)
- DMXL1 (Dmx like 1)
- DNASE2 (deoxyribonuclease 2, lysosomal)
- FBXL13 (F-box and leucine rich repeat protein 13)
- GLA (galactosidase alpha)
- GMPS (guanosine monophosphate synthase)
- GSG1 (germ cell associated 1)
- HACD4 (3-hydroxyacyl-CoA dehydratase 4)
- IFT38 (intraflagellar transport 38)
- LMOD3 (leiomodin 3)
- MANEAL (mannosidase endo-alpha like)
- NAA50 (N-alpha-acetyltransferase 50, NatE catalytic subunit)
- OTUD6A (OTU deubiquitinase 6A)
- PEX26 (peroxisomal biogenesis factor 26)
- PTAFR (platelet activating factor receptor)
- QRFPR (pyroglutamylated RFamide peptide receptor)
- QSOX1 (quiescin sulfhydryl oxidase 1)
- RAB3B (RAB3B, member RAS oncogene family)
- RBM4B (RNA binding motif protein 4B)
- RDH11 (retinol dehydrogenase 11)
- SHISA9 (shisa family member 9)
- SLC38A1 (solute carrier family 38 member 1)
- SLC4A1 (solute carrier family 4 member 1 (Diego blood group))
- SPTLC2 (serine palmitoyltransferase long chain base subunit 2)
- TMEM154 (transmembrane protein 154)
- TRIM72 (tripartite motif containing 72)
- TRMO (tRNA methyltransferase O)
- TRMT10B (tRNA methyltransferase 10B)
- UBA2 (ubiquitin like modifier activating enzyme 2)
- ZFR2 (zinc finger RNA binding protein 2)
- ZNF347 (zinc finger protein 347)
- ZNF584 (zinc finger protein 584)

Weak evidence from PAR-CLIP, PMID 23592263 (2):
COL4A1, ZNF644

Weak evidence from PAR-CLIP, PMID 24398324 (1):
CEP135

Weak evidence from PAR-CLIP, PMID 26701625 (1):
TMOD2

Weak evidence from PAR-CLIP, PMID 27292025 (2):
- ZNF747 (zinc finger protein 747)
- RPL41 (ribosomal protein L41)

microRNA: hsa-miR-4716-5p
